Caption: A model illustrating the involvement of CBP/p300 function as a cointegrator of different signaling. The interaction of LH/ACTH with specific receptors results in the activation of G proteins (G), which in turn activate membrane associated adenylyl cyclases (AC) that catalyzes cAMP formation from ATP. cAMP then activates PKA which results in the phosphorylation of transcription factors regulating StAR gene expression. Activation of the PKC pathway results in an increase in the transcription and translation of StAR. Growth factors and peptide hormones bind to specific membrane receptors and can stimulate the steroidogenic response via different signaling pathways. cAMP and/or different factors are capable of activating a cascade of protein kinases including Raf/Ras or related kinases leading to the ERK/MAPK pathway that phosphorylates different transcription factors. Trans-activation of the StAR gene requires simultaneous interaction of CREB/CREM, Fos/Jun and C/EBPβ to the CRE2/AP-1/C/EBPβ overlapping site in the StAR promoter. cAMP-dependent PKA, PKC and other kinases phosphorylate these bZIP proteins, and the subsequent activation of these factors lead to the recruitment of CBP/p300 to the StAR promoter. CBP/p300 act as bridging proteins between the transcription factors and the general transcription machinery, and thus enhance the transcriptional activation of the StAR gene.
Paper: Role of basic leucine zipper proteins in transcriptional regulation of the steroidogenic acute regulatory protein gene. Pulak R. Manna, et al. Mol Cell Endocrinol. ;302(1):1-11. PMC5006949, F4
Pathway figure: Model illustrating the involvement of CBP/p300 function as a cointegrator of different signaling
